Regulated entity: IMPDH2
Type: protein
Organism: Homo sapiens
Identifier: P12268
Protein name: Inosine-5'-monophosphate dehydrogenase 2

Curated causal relations that act on it:
1. AKT1 (RAC-alpha serine/threonine-protein kinase) up-regulates the activity of IMPDH2 by phosphorylation.
  Evidence (PMID 10930578; Chlorocebus aethiops, COS cell): Further, we have demonstrated an in vivo association of IMPDH and PKB/Akt by co‐immunoprecipitation from COS cells expressing a constitutively active form of PKB/Akt. Finally, we were able to show that this constitutively active PKB/Akt could phosphorylate IMPDH in vitro. Thus, the interplay between PKB/Akt and IMPDH reported here could suggest that PKB/Akt activation leads to IMPDH type II activation which in turn prepares the cell for entry into S phase.
2. MYC (Myc proto-oncogene protein) increases the expression of IMPDH2 by transcriptional regulation.
  Evidence (PMID 18677108; Homo sapiens): Analysis of in vivo C-MYC interactions with TS, IMPDH2 and PRPS2 genes confirmed that they are direct C-MYC targets. C-MYC depletion did not significantly affect levels of E2F1 protein reported to regulate expression of many S-phase specific genes, but resulted in the repression of several genes encoding enzymes rate-limiting for dNTP metabolism. These included thymidylate synthase (TS), inosine monophosphate dehydrogenase 2 (IMPDH2) and phosphoribosyl pyrophosphate synthetase 2 (PRPS2). C-MYC depletion also resulted in reduction in the amounts of deoxyribonucleoside triphosphates (dNTPs) and inhibition of proliferation.
  Evidence (PMID 18628958; Homo sapiens, P493-6 cell): Here, we report that the majority of genes in human purine and pyrimidine biosynthesis pathway were induced and directly bound by c-Myc in the P493-6 human Burkitt's lymphoma model cell line. The mRNA levels of IMPDH1 and IMPDH2, the rate-limiting enzyme in purine de novo synthesis, increased with MYC induction both in vitro and in vivo.
3. Merimepodib (chemical) down-regulates the activity of IMPDH2 by chemical inhibition.
  Evidence (PMID 11288107; Homo sapiens): These studies demonstrate that VX-497 is a potent, specific, and reversible IMPDH inhibitor that selectively inhibits lymphocyte proliferation.
4. Sanglifehrin A (chemical) down-regulates the activity of IMPDH2 by chemical inhibition.
  Evidence (PMID 28076787; Homo sapiens): We show that the mammalian target of SFA is inosine-50 -monophosphate dehydrogenase 2 (IMPDH2); Biochemical characterization reveals that PPIA-SFA does not inhibit the catalytic activity of IMPDH2 but rather, it modulates cell growth via binding to the cystathionine-b-synthase (CBS) domain.
5. mycophenolic acid (chemical) down-regulates the activity of IMPDH2 by chemical inhibition.
  Evidence (PMID 10677226; in vitro): Mycophenolic acid (MPA) is a species-specific inhibitor of IMPDH; mammalian IMPDHsare very sensitive to MPA
6. ribavirin (chemical) down-regulates the activity of IMPDH2 by chemical inhibition.
  Evidence (PMID 22555152; Homo sapiens): Ribavirin, a well-known IMPDH inhibitor, was included as a reference drug. As expected, this compound markedly inhibited IMPDH activity in a dose-dependent manner in bothtumour cell lines